Reaction: H(+) + (3S,6E)-nerolidol + O2 + NADPH = NADP(+) + but-3-en-2-one + (3E)-4,8-dimethylnona-1,3,7-triene + 2 H2O
Mass and charge balanced.

The same reaction in each source database:
- ModelSEED: NADPH + O2 + H+ + Nerolidol = 2 H2O + NADP + (3E)-4,8-dimethyl-1,3,7-nonatriene + 1-buten-3-one

Names: RXN-11911.c
EC numbers: 1.14.13.-
Source identifiers: ModelSEED rxn22225
MetaNetX MNXR176201
